The Odorant Binding Protein (OBP) Family (TC 9.B.432)
=====================================================

Transporter Classification Database family. Class 9: Incompletely Characterized Transport Systems; subclass 9.B: Putative transport proteins. 9 transport systems.

9.B.432.1.1  Odorant binding protein33/receptor33 of 142 aas and 1 N-terminal TMS as well as one or two TMSs located nearer the C-terminus of the protein (Chen et al. 2021).
Example: OBP33 or OR of Pagiophloeus tsushimanus
Substrates: odorant receptor antagonist
Protein: QES69428.1 - odorant binding protein 33 - Pagiophloeus tsushimanus

9.B.432.1.2  General odorant-binding protein 69a, OBP69a, isoform X1 of 144 aas with an N-terminal TMS + 1 or 2 TMSs near the C-terminus of the protein.
Example: OBP69a of Ooceraea biroi
Substrates: odorant receptor antagonist
Protein: XP_026830137 - XP_026830137.1 general odorant-binding protein 69a isoform X1 - Ooceraea biroi - 1 TMS

9.B.432.1.3  Pheromone-binding protein-related protein 6 of 142 aas and 1 N-terminal TMS.
Example: PBP of Drosophila subpulchrella
Substrates: odorant receptor antagonist
Protein: XP_037729182.1 - pheromone-binding protein-related protein 6 - Drosophila subpulchrella

9.B.432.1.4  Uncharacterized protein of 145 aas with one N-terminal TMS possibly plus another midway through the protein.
Example: UP of Vespula vulgaris
Protein: KAF7387768.1 - hypothetical protein HZH66_010535 - Vespula vulgaris

9.B.432.1.5  Odorant-binding protein 48 of 149 aas and 1 N-terminal TMS.
Example: OBP48 of Bradysia odoriphaga
Substrates: odorant receptor antagonist
Protein: AWC08459.1 - odorant-binding protein 48 - Bradysia odoriphaga

9.B.432.1.6  General odorant-binding protein 56d-like of 132 aas and 1 N-terminal TMS.
Example: OBP of Osmia bicornis bicornis
Substrates: odorant receptor antagonist
Protein: XP_029039495.1 - general odorant-binding protein 56d-like - Osmia bicornis bicornis

9.B.432.1.7  Odorant binding protein 7, OBP7 of 148 aas and 2 TMSs, one N-terminal and one near the C-terminus of the protein.
Example: OBP7 of Rhopalosiphum padi
Substrates: odorant receptor antagonist
Protein: AHL30243.1 - OBP7 - Rhopalosiphum padi

9.B.432.2.1  Protein SMG9 of 836 aas and possibly about 5 TMSs about equally spaced throughout the protein.
Example: SMG9 of Papilio machaon (common yellow swallowtail)
Protein: KPJ06551.1 - Protein SMG9 - Papilio machaon

9.B.432.3.1  
Substrates: (4R)-limonene
Protein: pain (Q9W0Y6) - Transient receptor potential cation channel protein painless - Drosophila melanogaster (Fruit fly)